itaconate biosynthesis I
Source: HumanCyc, through Pathway Commons. Organism: Homo sapiens.
Pathway Commons derived these pairs by rule from the database's reactions. Any PMIDs belong to those reactions, and may not test the pair.

Binary relations derived from the pathway's reactions:
cis-aconitate(3-) is consumed under control of ACOD1 [PMID 23610393].
cis-aconitate(3-) is used to produce itaconate(2-).
ACOD1 controls production of itaconate(2-) [PMID 23610393].

Genes (1): ACOD1
Small molecules (2): cis-aconitate(3-); itaconate(2-)